Organisms with evidence: Brevibacterium sp. DPO 1361
Source: MetaCyc
The source copy stores no step order; order and directions below are inferred from shared metabolites.

Reactions in order:
1. fluorene + oxygen + NADH + H+ => 9-fluorenol + H2O + NAD+ (EC 1.14.13.-)
   enzyme: fluorene monooxygenase, gene not recorded (protein naphthalene 1,2-dioxygenase complex oxygenase component β subunit + naphthalene 1,2-dioxygenase complex oxygenase component α subunit + naphthalene 1,2-dioxygenase complex ferredoxin component + naphthalene 1,2-dioxygenase complex ferredoxin reductase component); cofactors: NAD+, NADPH
   enzyme: fluorene monooxygenase [Pseudomonas sp. NCIB9816-4], encoded by nahAa, nahAb, nahAc, nahAd
2. 9-fluorenol + NAD(P)+ => 9-fluorenone + NAD(P)H + H+ (EC 1.1.1.256)
   enzyme: 9-fluorenol dehydrogenase, gene not recorded
3. H+ + 9-fluorenone + oxygen + NADH => 1,10-dihydro-1,10-dihydroxyfluoren-9-one + NAD+
   no enzyme is linked to this step in the database
4. 1,10-dihydro-1,10-dihydroxyfluoren-9-one + NAD+ + H2O => 2 H+ + 3-2-carboxyphenylcatechol + NADH
   enzyme: 1,10-dihydro-1,10-dihydroxyfluoren-9-one dehydrogenase, gene not recorded (protein DDF dehydrogenase subunit); cofactors: NAD+
5. 3-2-carboxyphenylcatechol + oxygen => H+ + 2-hydroxy-6-(2-carboxyphenyl)-6-oxo-2,4-hexadienoate
   no enzyme is linked to this step in the database
6. 2-hydroxy-6-(2-carboxyphenyl)-6-oxo-2,4-hexadienoate + H2O => phthalate + (2E)-2-hydroxypenta-2,4-dienoate + H+
   no enzyme is linked to this step in the database
7. (2E)-2-hydroxypenta-2,4-dienoate <=> 2-oxopent-4-enoate
   enzyme: tautomerase [Escherichia coli], encoded by pptA (b1461); located in cytosol
8. 2-oxopent-4-enoate <=> (2Z)-2-hydroxypenta-2,4-dienoate (EC 5.3.2.M1; spontaneous)
   enzyme: 2-oxopent-4-enoate tautomerase [Bacillus subtilis], encoded by ywhB (BSU37540)

Genes (6): nahAa, nahAb, nahAc, nahAd, pptA, ywhB

The pathway described above is: fluorene degradation I

Identifier: FLUORENE-DEG-9-ONE-PWY
Synonyms: fluorene degradation via 9-fluorenone
Pathway class: Fluorene Degradation
Expected taxonomic range: Actinobacteria
References: PMID 9055403, 2612886, 1444405, 8439154, 8899998, 8300532

Summary:
fluorene, a 3-ring polycyclic aromatic hydrocarbon (PAH), is a constituent of fossil fuels and is a product of incomplete combustion. It is also an EPA priority pollutant.

Several bacteria, including Brevibacterium sp. DPO 1361 [PMID 8300532], Arthrobacter sp. F101 [PMID 9055403, 1444405], and Staphylococcus auricularis DBF63 [PMID 8439154] are able to utilize fluorene as a sole source of carbon and energy. Pseudomonas sp. NCIB9816-4, on the other hand, cannot grow with fluorene as a sole source of carbon and energy, but can transform fluorene to 9-fluorenol by the reduced substrate specificity of its naphthalene dioxygenase [PMID 8899998].

Three pathways were proposed for fluorene degradation by Arthrobacter sp. F101, two of which are believed to be productive routes that lead to central metabolism while the third is believed to be a non-productive route that leads to dead-end products [PMID 9055403, 1444405]. A similar non-productive pathway for fluorene transformation was proposed for Staphylococcus auricularis DBF63 [PMID 8439154]. Since Staphylococcus auricularis DBF63 is able to grow on fluorene as the sole source of carbon and energy a productive route must exist as well; however, it has yet to be elucidated.

Brevibacterium sp. DPO 1361 [PMID 8300532] is postulated to degrade fluorene via 9-fluorenol and 9-fluorenone, the initial two products in the proposed non-productive routes of fluorene transformation in Arthrobacter sp. F101 [PMID 9055403, 1444405] and Staphylococcus auricularis DBF63 [PMID 8439154]. No 9-fluorenol monoxygenase activity was detected in crude cell extracts of Brevibacterium sp. DPO 1361, so it was postulated that the transformation is probably due to monooxygenation by a dioxygenase type system, such as naphthalene dioxygenase [PMID 8300532]. 9-Fluorenol is postulated to be transformed to 9-fluorenone by a dehydrogenase, which is induced during growth on fluorene, but not on dibenzofuran [PMID 8300532]. The subsequent product, 9-fluorenone, is postulated to undergo angular dioxygenation to 1,10-dihydro-1,10-dihydroxyfluoren-9-one (DDF) [PMID 8300532]. The metabolites, 9-fluorenol, 9-fluorenone, 1,10-dihydro-1,10-dihydroxyfluoren-9-one and phthalate were detected in assays of dibenzofuran-grown cells of Brevibacterium sp. DPO 1361 [PMID 2612886].
